MNXR102598: Phosphatidylglycerol synthase (n-C18 2)

Reaction: CMP (MNXM1103302) + Phosphatidylglycerophosphate (dioctadec-9-12-dienoyl, n-C18 2) (MNXM148432) = CDP-1,2-dioctadec-9-12-dienoylglycerol (MNXM148137) + sn-glycerol 3-phosphate (MNXM66)
Not balanced or not checked.

The same reaction in each source database:
- BiGG PGSA182_9_12 (Phosphatidylglycerol synthase (n-C18 2)): CMP C9H12N3O8P + H+ + Phosphatidylglycerophosphate (dioctadec-9-12-dienoyl, n-C18 2) = Glycerol 3-phosphate + CDP-1,2-dioctadec-9-12-dienoylglycerol
